Engineering Strategies to Boost Crop Productivity by Cutting Respiratory Carbon Loss
Engineering Strategies to Boost Crop Productivity by Cutting Respiratory Carbon Loss. Jeffrey S. Amthor, et al. Plant Cell. 2019 Feb;31(2):297-314. PMC6447004, Figure 3

Reducing THI4 Turnover, Reconfiguring Lignin Synthesis, and Suppressing Futile Cycles.(A) Plants synthesize the thiazole phosphate precursor of thiamin from NAD and Gly via a suicidal THI4 enzyme that takes the sulfur atom needed for the thiazole ring from an active-site Cys residue. This converts the Cys to dehydroalanine (DHAla), which inactivates THI4 (). Plant THI4 proteins must consequently be completely degraded and resynthesized after mediating a single reaction. Certain prokaryotes such as Methanococcus jannaschii have THI4s with a His residue in place of the active-site Cys (shown in sequence alignment with Arabidopsis THI4) that use free sulfide as sulfur donor (). These prokaryotic THI4s are true catalysts, i.e., they perform multiple reaction cycles and so make thiazole synthesis far less energetically expensive than when a suicidal THI4 is used.(B) Alternative plant pathways for conversion of arogenate to 4-coumarate, a precursor to lignin. The reaction set involving Phe, which oxidizes one NADPH per 4-coumarate formed, is found in all plants, but the alternative pathway via Tyr, which reduces one NADP per 4-coumarate formed, is found predominantly in monocots. The overall efficiency of lignin biosynthesis via Tyr is expected to be significantly greater than that of the more common pathway via Phe because of a net reduction in NADPH use.(C) Futile cycling between Suc synthesis and degradation, highlighting ATP-consuming processes. Suc is synthesized via Suc phosphate synthase (SPS, blue) and sucrose 6-phosphate phosphatase (SPP) and degraded and metabolised either via sucrose synthase (SuSy, green), UDP Glc pyrophosphorylase (UGPase), and fructokinase (FK) or via invertase (INV, purple), hexokinase (HK), and FK. Suc synthesis from two hexose phosphates requires one UTP per Suc, with one PPi being salvaged (not shown). Suc degradation via SuSy requires one PPi per Suc (UTP is internally recycled; not shown). Suc degradation via INV requires two ATP per Suc, plus additional energy for active transport steps (not shown). In the futile cycles, net energy loss is one ATP per Suc in the cycle with SuSY, UGPase and INV, and two ATP per Suc in the cycle with INV, HK, and FK. It is assumed that FK utilizes UTP and/or that the uridine and adenine nucleotide systems are equilibrated via nucleoside diphosphate dikinase (). For simplicity, transport steps needed when INV is located in the vacuole or apoplast are omitted. The rate of cycling can be measured by analyzing labeling patterns after supplying isotopically labeled Suc, Fru, and Glc.(D) Futile cycling between fructose-6P and fructose-1,6BP. This cycle can occur due to simultaneous activity of two of these three enzymes: ATP-phosphofructokinase (PFK), fructosebisphosphatase (FBPase), and pyrophosphate fructose 6-phosphate phosphotransferase (PFP). PFP (blue) catalyzes a readily reversible reaction. Net energy loss per cycle per unit fructose-6P is one ATP for the cycle between PFK and FBPase, the difference in free energy between one ATP and one PPi for the cycle between PFK and PFP, and one PPi for the cycle between PPi and FBPase. Cycling between fructose-6P and fructose-1,6BP can be measured as randomization of 14C or 13C label between the carbon-1 and carbon-6 positions.
